Insights into Autosomal Dominant Polycystic Kidney Disease from Genetic Studies
Insights into Autosomal Dominant Polycystic Kidney Disease from Genetic Studies. Matthew B. Lanktree, et al. Clin J Am Soc Nephrol. 2021 May 8;16(5):790-799. PMC8259493, F2

Insights into pathobiology of ADPKD from human and animal genetic studies. AMPK, 5ʹ-AMP–activated protein kinase; ER, endoplasmic reticulum; ERK, extracellular signal–regulated kinase; JAK-STAT, Janus kinase-signal transducer and activator of transcription signaling pathway; mTOR, mammalian target of rapamycin.

Candidate Homo sapiens genes, from OCR of the figure and alias matching: PKD1, PKD2, MTOR
